MNXR168813: reaction in the MetaNetX namespace

Reaction: triphosphate (MNXM332) + a 2'-deoxyribonucleoside (MNXM734511) = a 2'-deoxyribonucleoside 5'-triphosphate (MNXM96330) + H2O (WATER)
Not balanced or not checked.
Compounds:
- triphosphate (MNXM332; chebi:18036), O10P3, charge -5, SMILES O=P([O-])([O-])OP(=O)([O-])OP(=O)([O-])[O-]
- a 2'-deoxyribonucleoside (MNXM734511; chebi:18274), C5H9O3*, charge 0, SMILES [*][C@H]1C[C@H](O)[C@@H](CO)O1
- a 2'-deoxyribonucleoside 5'-triphosphate (MNXM96330; chebi:61560), C5H8O12P3*, charge -4, SMILES [*][C@H]1C[C@H](O)[C@@H](COP(=O)([O-])OP(=O)([O-])OP(=O)([O-])[O-])O1
- H2O (WATER; mnx:WATER), H2O, charge 0, SMILES [H]O[H]

The same reaction in each source database:
- Rhea 46148: a 2'-deoxyribonucleoside 5'-triphosphate + H2O = a 2'-deoxyribonucleoside + triphosphate + H(+)
